Pathway: L-arginine degradation via ADI pathway
Organism: Levilactobacillus brevis (strain ATCC 367 / BCRC 12310 / CIP 105137 / JCM 1170 / LMG 11437 / NCIMB 947 / NCTC 947) (Lactobacillus brevis)

Class: Amino-acid degradation

Sub-pathway: carbamoyl phosphate from L-arginine
Step 1 of 2: Arginine deiminase, gene arcA (LVIS_2027), UniProt Q03NY8, EC 3.5.3.6
  L-arginine + H2O = L-citrulline + NH4(+) [RHEA:19597]
  Location: Cytoplasm
  Evidence for the pathway: by sequence model
Step 2 of 2: Ornithine carbamoyltransferase, gene arcB (LVIS_2026), UniProt Q03NY9, EC 2.1.3.3
  carbamoyl phosphate + L-ornithine = L-citrulline + phosphate + H(+) [RHEA:19513]
  Location: Cytoplasm
  Evidence for the pathway: by sequence model
